Pantothenate biosynthesis, valine/L-aspartate => pantothenate
KEGG module M00119
Class: Pathway modules > Metabolism of cofactors and vitamins > Cofactor and vitamin metabolism

## Reaction steps
1. L-Valine => 3-Methyl-2-oxobutanoic acid. L-Valine + 2-Oxoglutarate <=> 3-Methyl-2-oxobutanoic acid + L-Glutamate (R01214, EC 2.6.1.42, 2.6.1.6); catalysed by branched-chain amino acid aminotransferase (ilvE, K00826). Genes: human BCAT1, BCAT2; budding yeast BAT1, BAT2; Arabidopsis BCAT-1, BCAT-2, BCAT7, AT1G50110, BCAT3, ATBCAT-5; E. coli ilvE.
2. 3-Methyl-2-oxobutanoic acid => 2-Dehydropantoate. 5,10-Methylenetetrahydrofolate + 3-Methyl-2-oxobutanoic acid + H2O <=> Tetrahydrofolate + 2-Dehydropantoate (R01226, EC 2.1.2.11); catalysed by 3-methyl-2-oxobutanoate hydroxymethyltransferase (panB, K00606). Genes: budding yeast ECM31; Arabidopsis KPHMT1, PANB2; E. coli panB.
3. 2-Dehydropantoate => (R)-Pantoate. (R)-Pantoate + NADP+ <=> 2-Dehydropantoate + NADPH + H+ (R02472, EC 1.1.1.169); catalysed by 2-dehydropantoate 2-reductase (panE, apbA, K00077). Genes: budding yeast PAN5; E. coli panE.
4. New starting compound: L-Aspartate => beta-Alanine. L-Aspartate <=> beta-Alanine + CO2 (R00489, EC 4.1.1.11, 4.1.1.15); catalysed by aspartate 1-decarboxylase (panD, K01579). Genes: E. coli panD.
5. (R)-Pantoate + beta-Alanine => Pantothenate. ATP + (R)-Pantoate + beta-Alanine <=> AMP + Diphosphate + Pantothenate (R02473, EC 6.3.2.1); catalysed by pantoate--beta-alanine ligase (panC, K01918), pantoate ligase / CMP/dCMP kinase (panC-cmk, K13799). Genes: budding yeast PAN6; Arabidopsis PANC; E. coli panC.

## Required orthologs, block by block
1. branched-chain amino acid aminotransferase (ilvE, K00826)
2. 3-methyl-2-oxobutanoate hydroxymethyltransferase (panB, K00606)
3. 2-dehydropantoate 2-reductase (panE, apbA, K00077)
4. aspartate 1-decarboxylase (panD, K01579)
5. pantoate--beta-alanine ligase (panC, K01918) or pantoate ligase / CMP/dCMP kinase (panC-cmk, K13799)

## Logical definition
K00826 K00606 K00077 K01579 (K01918,K13799)

## Organisms with the complete set
3232 genomes: Bacteria 3232
Including Escherichia coli K-12 MG1655, Bacillus subtilis subsp. subtilis 168

## Pathways
Pantothenate and CoA biosynthesis (map00770)
Metabolic pathways (map01100)
Biosynthesis of secondary metabolites (map01110)
Biosynthesis of cofactors (map01240)

## References
Begley TP et al. The biosynthesis of coenzyme A in bacteria. Vitam Horm 61:157-71 (2001) doi:10.1016/s0083-6729(01)61005-7
